Possible Homo sapiens genes, matched automatically to the figure's text: TNF, IL1B, TLR2, IL16

Caption: Manipulation strategies of neutrophils and the immune system by P. gingivalis at the later phase of infection. During a later phase of the infection P. gingivalis releases a penta-acylated LPS variant leading to the increased expression of L- and P-selectins on GECs and enhanced production of IL-8. This strongly stimulates neutrophil chemotaxis and transmigration to the site of infection. Moreover, P.g.-derived LPS and fimbriae strongly stimulate neutrophil pro-inflammatory and anti-bacterial responses, such as the secretion of reactive oxygen species and pro-inflammatory cytokines, and the production of anti-microbial peptides and enzymes. An elevated secretion of these anti-bacterial molecules results in gingival tissue destruction, while many virulence factors secreted by P. gingivalis protect this periodontopathogen from the consequences of hyper-inflammation. The keystone pathogen is protected from oxidative stress, as it expresses ruberythrin (Rbr) protein. Additionally, the expression of Lys-specific gingipains degrades immunoglobulins at the hinge region, and, coupled with the activation of the TLR2 signaling pathway (by LPS), abolishes bacterial opsonization and phagocytosis. Also, gingipains manipulate anti-bacterial responses by deregulating the complement cascade and IL-8-mediated neutrophil chemotaxis. In particular, depending on the concentration and the position of gingipains within the biofilm, these enzymes can exert opposing effects. C3, C5, and IL-8 are degraded at high gingipain concentration or by gingipains associated with bacterial cells or vesicles thus inhibiting pro-inflammatory responses and protecting bacteria from elimination. In contrast, low levels of soluble Arg-specific gingipains activate C5 and C3 by limited proteolysis that results in the generation of C5a and C3a anaphylatoxins. Furthermore, under such circumstances, gingipains can selectively cleave IL-8 generating a truncated, hyperactive IL-869aa variant (written in red) acting in concert with C5a and C3a in order to excessively activate neutrophil pro-inflammatory responses. Additionally, the secreted penta-acylated LPS variant diminishes neutrophil apoptosis which delays the resolution of inflammation Together, these events strongly contribute to the inflammatory tissue destruction observed in periodontitis and to excessive bleeding, providing P.g. and bystander bacteria with access to nutritional resources.
Paper: Manipulation of Neutrophils by Porphyromonas gingivalis in the Development of Periodontitis. Maja Sochalska, et al. Front Cell Infect Microbiol. 2017;7:197. PMC5440471, Figure 3
Pathway figure: Manipulation strategies of neutrophils and the immune system by P
